Csf1: innate immunity interactions
Curated in InnateDB. Organism: Mus musculus.

- Atf3 interacts with Csf1 (physical association; Csf1 dna). chromatin immunoprecipitation assay, bone marrow macrophage, femur, PMID 24994901
- Bcl6 interacts with Csf1 (physical association; Csf1 dna). chromatin immunoprecipitation assay, macrophage, bone marrow, PMID 21106671
- Fos interacts with Csf1 (physical association; Csf1 dna). chromatin immunoprecipitation assay, bone marrow macrophage, femur, PMID 24994901
- Jun interacts with Csf1 (physical association; Csf1 dna). chromatin immunoprecipitation assay, bone marrow macrophage, femur, PMID 24994901
- Rela interacts with Csf1 (physical association; Csf1 dna). chromatin immunoprecipitation assay, enterocyte, small intestine, PMID 21825016